Regulon: SAG1910 regulon
Species: Streptococcus pyogenes M1 GAS
Database: RegPrecise 3
Biological process: unknown
Regulator family: MarR
Regulator locus tag: SPy1960
Regulog: SAG1910 - Streptococcaceae
Regulator type: Transcription factor
Regulation mode: repressor
Size: 1 genes in 1 operons
Method: comparative genomics reconstruction; positions are relative to the first gene's start codon

Regulated operons:
- SDEG_0249. Site: AATTACTACATAGTGATA at -95 (score 5.9). Genes: SDEG_0249 (SPy1959): Predicted NADPH-dependent FMN reductase.
